CREBBP (Homo sapiens): relations recorded in PhosphoSitePlus

CREBBP has its phosphorylation controlled by AKT1 [PMID 22349818, 23434580]; CHUK [PMID 17434128]; MAPK1 [PMID 21751375]; MAPK3 [PMID 21751375].
CREBBP has its state changed by AKT1 [PMID 14612449, 22349818, 23434580]; CHUK [PMID 17434128, 33097607].